MNXR193282: 3-oxoacyl-[acyl-carrier-protein] reductase

Reaction: a (14S)-14-methyl-3-oxohexadecanoyl-[acp] (MNXM1133793) + H(+) (MNXM1) + NADPH (MNXM738702) = a (3R,14S)-3-hydroxy-14-methylhexadecanoyl-[acp] (MNXM1133869) + NADP(+) (MNXM5)
Mass and charge balanced.
EC numbers: 1.1.1.100 (3-oxoacyl-[acyl-carrier-protein] reductase)

The same reaction in each source database:
- MetaCyc RXN-21635: a (3R,14S)-3-hydroxy-14-methylhexadecanoyl-[acp] + NADP+ <= a (14S)-14-methyl-3-oxohexadecanoyl-[acp] + NADPH + H+
